Purine metabolism (part 2 of 2)
Source: KEGG, through Pathway Commons. Organism: Homo sapiens.
Linked maps: Alanine, aspartate and glutamate metabolism; Folate biosynthesis; Glyoxylate and dicarboxylate metabolism; Pentose phosphate pathway; Riboflavin metabolism; Thiamine metabolism; Urea cycle and metabolism of amino groups
The pairs below are inferred automatically from reactions and complexes. Any citations are for those, not for the pair itself.

Relations between its molecules:
GDP is consumed under control of ENTPD3, ENTPD5, GUK1, NME5.
inosine is consumed under control of ADA, NT5C; PNP [PMID 114517, 1384322, 2104852, 3029074, 6087295, 6771276 and 2 more].
5'-adenylyl sulfate is consumed under control of BPNT1, PAPSS2.
2'-deoxyadenosine 5'-monophosphate is consumed under control of NT5C.
IDP is consumed under control of ENTPD3, ENTPD5, NME5, NUDT16.
3'-phospho-5'-adenylyl sulfate is consumed under control of ENPP1.
fumaric acid is consumed under control of ADSL.
xanthosine is consumed under control of NT5C; PNP [PMID 6087295, 9305963, 12180982].
N(2)-formyl-N(1)-(5-phospho-D-ribosyl)glycinamide is consumed under control of ATIC, GART, PFAS.
SAICAR is consumed under control of ADSL, PAICS.
5-formamido-1-(5-phospho-D-ribosyl)imidazole-4-carboxamide is consumed under control of ATIC.
AICA ribonucleotide is consumed under control of ADSL, APRT, ATIC.
5-aminoimidazole-4-carboxamide is consumed under control of APRT.
phosphoric acid is consumed under control of ENTPD3.
sulfuric acid is consumed under control of PAPSS2.
P(1),P(3)-bis(5'-adenosyl) triphosphate is consumed under control of FHIT.
2'-deoxyinosine-5'-diphosphate is consumed under control of NME5.
dGDP is consumed under control of NME5, RRM1.
2'-deoxyinosine is consumed under control of ADA.
H2O is used to produce ADP, GDP, guanosine 5'-monophosphate, phosphoric acid.
L-Tetrahydro-folic acid is used to produce 10-formyltetrahydrofolic acid, AICA ribonucleotide, N(1)-(5-phospho-D-ribosyl)glycinamide.
Reduced thioredoxin is used to produce dADP, dGDP, thioredoxin disulfide.
Xanthine is used to produce 5'-xanthylic acid, 7,9-dihydro-1H-purine-2,6,8(3H)-trione, hydrogen peroxide, hypoxanthine, xanthosine.
D-Ribose 5-phosphate is used to produce alpha-D-ribose 1-phosphate.
5'-Phospho-ribosyl-N-formyl-glycinamidine is used to produce 5-amino-1-(5-phospho-beta-D-ribosyl)imidazole, ATP, L-glutamine, N(2)-formyl-N(1)-(5-phospho-D-ribosyl)glycinamide.
2-Deoxy-D-ribose 1-phosphate is used to produce 2'-deoxyguanosine.
XTP is used to produce 5'-xanthylic acid.
5-amino-1-(5-phospho-beta-D-ribosyl)imidazole is used to produce 5'-Phospho-ribosyl-N-formyl-glycinamidine, 5-amino-1-(5-phospho-D-ribosyl)imidazole-4-carboxylic acid, ATP.
Each of (-)-ureidoglycolic acid, urea is used to produce allantoic acid.
ATP is used to produce ADP, GTP, phosphoric acid; 3',5'-cyclic AMP [PMID 6285339, 7814360, 12724328, 12834807, 14734786, 15521361].
Each of glycine, 5-phospho-beta-D-ribosylamine is used to produce N(1)-(5-phospho-D-ribosyl)glycinamide.
10-formyltetrahydrofolic acid is used to produce 5-formamido-1-(5-phospho-D-ribosyl)imidazole-4-carboxamide, L-Tetrahydro-folic acid, N(2)-formyl-N(1)-(5-phospho-D-ribosyl)glycinamide.
5'-xanthylic acid is used to produce 5-O-phosphono-alpha-D-ribofuranosyl diphosphate, IMP, L-glutamic acid, Xanthine, adenosine 5'-monophosphate, guanosine 5'-monophosphate, xanthosine.
(S)-(+)-allantoin is used to produce 5-hydroxy-2-oxo-4-ureido-2,5-dihydro-1H-imidazole-5-carboxylic acid.
GTP is used to produce ATP, guanosine 5'-monophosphate, phosphoric acid; 3',5'-cyclic GMP [PMID 9571173]; GDP [PMID 8774883, 11604548, 15780592, 17097148, 17604717, 18466115 and 2 more].
L-glutamic acid is used to produce 5'-xanthylic acid, ATP, L-glutamine, N(2)-formyl-N(1)-(5-phospho-D-ribosyl)glycinamide.
adenosine 5'-monophosphate is used to produce 5'-xanthylic acid, ATP, L-glutamine, ammonia; adenosine [PMID 1550832, 11133996, 14578500].
ITP is used to produce ATP, IDP, IMP.
ammonia is used to produce 2'-deoxyadenosine, adenosine, adenosine 5'-monophosphate, guanosine 5'-monophosphate.
dADP is used to produce Reduced thioredoxin, dATP, pyruvic acid.
2'-deoxyguanosine 5'-monophosphate is used to produce 2'-deoxyguanosine, ATP.
guanine is used to produce 2'-deoxyguanosine, guanosine [PMID 2104852, 3029074, 6087295, 6771276, 9305963]; guanosine 5'-monophosphate.
hydrogen peroxide is used to produce Xanthine; hypoxanthine [PMID 1643670, 3010873, 8343533, 11993848].
dATP is used to produce ATP, dADP, phosphoenolpyruvic acid.
alpha-D-ribose 1-phosphate is used to produce D-Ribose 5-phosphate, adenosine, guanosine, inosine, xanthosine.
adenosine is used to produce adenosine 5'-monophosphate [PMID 16816105]; ammonia [PMID 15926889, 20147294]; alpha-D-ribose 1-phosphate; adenine [PMID 6087295, 9305963]; inosine [PMID 3182793, 12381379, 15016824, 15926889, 20147294].
3',5'-cyclic GMP is used to produce guanosine 5'-monophosphate.
dGTP is used to produce 2'-deoxyguanosine 5'-monophosphate, ATP, dGDP.
guanosine 3'-diphosphate 5'-triphosphate is used to produce guanosine 3',5'-bis(diphosphate).
adenine is used to produce adenosine [PMID 6087295, 9305963].
guanosine is used to produce guanine [PMID 2104852, 3029074, 6087295, 6771276, 9305963]; alpha-D-ribose 1-phosphate, guanosine 5'-monophosphate.
ADP is used to produce ATP, guanosine 5'-monophosphate; adenosine 5'-monophosphate [PMID 195572, 8843353, 8955160, 9434148, 9676430, 11278936 and 1 more].
ADP-D-ribose is used to produce D-Ribose 5-phosphate, adenosine 5'-monophosphate.
Each of L-aspartic acid, fumaric acid is used to produce SAICAR.
5-O-phosphono-alpha-D-ribofuranosyl diphosphate is used to produce 5'-xanthylic acid, AICA ribonucleotide, IMP, guanosine 5'-monophosphate.
2'-deoxyguanosine is used to produce 2'-deoxyguanosine 5'-monophosphate, 2-Deoxy-D-ribose 1-phosphate; guanine [PMID 2104852, 3029074, 6087295, 6771276, 9305963].
IMP is used to produce 5'-xanthylic acid, 5-O-phosphono-alpha-D-ribofuranosyl diphosphate, hypoxanthine, inosine.
2'-deoxyadenosine is used to produce 2'-deoxyadenosine 5'-monophosphate, ammonia; 2'-deoxyinosine [PMID 3182793, 12381379, 15016824].
guanosine 5'-monophosphate is used to produce 5'-xanthylic acid, 5-O-phosphono-alpha-D-ribofuranosyl diphosphate, ADP, ATP, GDP, IMP, L-glutamine, P(1),P(4)-bis(5'-guanosyl) tetraphosphate, ammonia, guanine, guanosine.
hypoxanthine is used to produce IMP, Xanthine; hydrogen peroxide [PMID 1643670, 3010873, 8343533, 8670112, 11993848, 17301077 and 3 more]; inosine [PMID 2104852, 3029074, 6087295, 6771276, 9305963, 14706628].
P(1),P(4)-bis(5'-adenosyl) tetraphosphate is used to produce ATP, adenosine 5'-monophosphate.
Each of 3',5'-cyclic AMP, P(1),P(3)-bis(5'-adenosyl) triphosphate is used to produce adenosine 5'-monophosphate.
GDP is used to produce ADP, ATP, guanosine 5'-monophosphate; GTP [PMID 9853756, 11752597, 17084085].
inosine is used to produce IMP, adenosine, alpha-D-ribose 1-phosphate; hypoxanthine [PMID 2104852, 3029074, 6087295, 6771276, 9305963, 14706628].
guanosine 3',5'-bis(diphosphate) is used to produce guanosine 3'-diphosphate 5'-triphosphate.
5'-adenylyl sulfate is used to produce 3'-phospho-5'-adenylyl sulfate.
Each of 2'-deoxyadenosine 5'-monophosphate, 2'-deoxyinosine is used to produce 2'-deoxyadenosine.
7,9-dihydro-1H-purine-2,6,8(3H)-trione is used to produce Xanthine.
IDP is used to produce IMP, ITP.
3'-phospho-5'-adenylyl sulfate is used to produce adenosine 3',5'-bismonophosphate, sulfuric acid.
L-glutamine is used to produce 5'-Phospho-ribosyl-N-formyl-glycinamidine, L-glutamic acid, guanosine 5'-monophosphate; adenosine 5'-monophosphate [PMID 911815, 1874447, 1998498, 2176490, 2564390, 2785919 and 25 more].
xanthosine is used to produce 5'-xanthylic acid, Xanthine, alpha-D-ribose 1-phosphate.
thioredoxin disulfide is used to produce Reduced thioredoxin.
N(2)-formyl-N(1)-(5-phospho-D-ribosyl)glycinamide is used to produce 10-formyltetrahydrofolic acid, 5'-Phospho-ribosyl-N-formyl-glycinamidine, L-glutamic acid, N(1)-(5-phospho-D-ribosyl)glycinamide.
SAICAR is used to produce 5-amino-1-(5-phospho-D-ribosyl)imidazole-4-carboxylic acid, AICA ribonucleotide, ATP, L-aspartic acid, fumaric acid.
N(1)-(5-phospho-D-ribosyl)glycinamide is used to produce 5-phospho-beta-D-ribosylamine, ATP, L-Tetrahydro-folic acid, N(2)-formyl-N(1)-(5-phospho-D-ribosyl)glycinamide, glycine.
5-formamido-1-(5-phospho-D-ribosyl)imidazole-4-carboxamide is used to produce 10-formyltetrahydrofolic acid, AICA ribonucleotide.
AICA ribonucleotide is used to produce 5-O-phosphono-alpha-D-ribofuranosyl diphosphate, 5-aminoimidazole-4-carboxamide, 5-formamido-1-(5-phospho-D-ribosyl)imidazole-4-carboxamide, L-Tetrahydro-folic acid, SAICAR.
5-aminoimidazole-4-carboxamide is used to produce AICA ribonucleotide.
phosphoric acid is used to produce ITP.
sulfuric acid is used to produce 5'-adenylyl sulfate.
P(1),P(4)-bis(5'-xanthosyl) tetraphosphate is used to produce 5'-xanthylic acid, XTP.
5-amino-1-(5-phospho-D-ribosyl)imidazole-4-carboxylic acid is used to produce 5-amino-1-(5-phospho-beta-D-ribosyl)imidazole, SAICAR.
dITP is used to produce 2'-deoxyinosine-5'-diphosphate, 2'-deoxyinosine-5'-monophosphate, ATP.
2'-deoxyinosine-5'-diphosphate is used to produce dITP.
dGDP is used to produce Reduced thioredoxin, dGTP.
allantoic acid is used to produce (-)-ureidoglycolic acid, urea.
5-hydroxy-2-oxo-4-ureido-2,5-dihydro-1H-imidazole-5-carboxylic acid is used to produce (S)-(+)-allantoin.
pyruvic acid is used to produce dADP, phosphoenolpyruvic acid.
phosphoenolpyruvic acid is used to produce dATP, pyruvic acid.
ADA controls production of 2'-deoxyadenosine, adenosine, ammonia; inosine [PMID 3182793, 6947796, 12381379, 15016824, 16221767]; 2'-deoxyinosine [PMID 3182793, 6947796, 12381379, 15016824].
ADCY3 controls production of 3',5'-cyclic GMP; 3',5'-cyclic AMP [PMID 7814360, 12834807, 14734786].
Each of ADK, DCK controls production of adenosine, adenosine 5'-monophosphate.
Each of ADPRM, NUDT9 controls production of D-Ribose 5-phosphate, adenosine 5'-monophosphate.
ADSL controls production of AICA ribonucleotide, SAICAR, fumaric acid.
ALLC controls production of (-)-ureidoglycolic acid, allantoic acid, urea.
APRT controls production of 5-O-phosphono-alpha-D-ribofuranosyl diphosphate, 5-aminoimidazole-4-carboxamide, AICA ribonucleotide, guanine, guanosine 5'-monophosphate.
ATIC controls production of 10-formyltetrahydrofolic acid, 5-formamido-1-(5-phospho-D-ribosyl)imidazole-4-carboxamide, 5-phospho-beta-D-ribosylamine, AICA ribonucleotide, L-Tetrahydro-folic acid, N(1)-(5-phospho-D-ribosyl)glycinamide, N(2)-formyl-N(1)-(5-phospho-D-ribosyl)glycinamide, glycine.
BPNT1 controls production of 3'-phospho-5'-adenylyl sulfate.
Each of DGUOK, NT5C1B, NT5C3A, NT5E, NT5M controls production of 2'-deoxyguanosine, 2'-deoxyguanosine 5'-monophosphate.
ENPP1 controls production of adenosine 3',5'-bismonophosphate, sulfuric acid.
Each of ENTPD2, NTPCR controls production of ADP, phosphoric acid.
ENTPD3 controls production of adenosine 5'-monophosphate [PMID 8955160, 9676430]; ADP, GDP, IMP, ITP, guanosine 5'-monophosphate, phosphoric acid.
ENTPD5 controls production of IMP, guanosine 5'-monophosphate.
FHIT controls production of adenosine 5'-monophosphate.
GART controls production of 10-formyltetrahydrofolic acid, 5'-Phospho-ribosyl-N-formyl-glycinamidine, 5-amino-1-(5-phospho-beta-D-ribosyl)imidazole, 5-phospho-beta-D-ribosylamine, L-Tetrahydro-folic acid, N(1)-(5-phospho-D-ribosyl)glycinamide, N(2)-formyl-N(1)-(5-phospho-D-ribosyl)glycinamide, glycine.
Each of GMPR, GMPR2 controls production of IMP, ammonia.
GMPS controls production of 5'-xanthylic acid, L-glutamic acid, L-glutamine, ammonia, guanosine 5'-monophosphate; adenosine 5'-monophosphate [PMID 4073493].
GUCY2D controls production of 3',5'-cyclic GMP [PMID 1356371, 7777544, 7983048, 9119368, 9571173, 10037746 and 1 more].
GUK1 controls production of ADP, GDP, guanosine 5'-monophosphate.
HPRT1 controls production of 5'-xanthylic acid, 5-O-phosphono-alpha-D-ribofuranosyl diphosphate, IMP, Xanthine, guanine, guanosine 5'-monophosphate, hypoxanthine.
Each of IMPDH1, IMPDH2 controls production of 5'-xanthylic acid, IMP.
ITPA controls production of 2'-deoxyguanosine 5'-monophosphate, 2'-deoxyinosine-5'-monophosphate, 5'-xanthylic acid, IMP, guanosine 5'-monophosphate.
Each of NME1, NME1-NME2, NME2, NME3, NME4, NME6, NME7, PKLR, PKM controls production of dADP, dATP, phosphoenolpyruvic acid, pyruvic acid.
NME5 controls production of 2'-deoxyinosine-5'-diphosphate, ADP, ATP, GDP, GTP, IDP, ITP, dADP, dATP, dGDP, dGTP, dITP, phosphoenolpyruvic acid, pyruvic acid.
NT5C controls production of 2'-deoxyadenosine, 2'-deoxyadenosine 5'-monophosphate, 2'-deoxyguanosine 5'-monophosphate, 5'-xanthylic acid, IMP, adenosine, guanosine 5'-monophosphate, xanthosine; adenosine 5'-monophosphate [PMID 692402, 6778226]; guanosine, inosine [PMID 2157703, 2848805, 10681516, 10766785, 11083867, 12947102 and 1 more]; 2'-deoxyguanosine [PMID 2157703, 2848805, 10681516, 10766785, 10899995, 11083867 and 2 more].
NT5C1A controls production of 2'-deoxyguanosine 5'-monophosphate; 2'-deoxyguanosine [PMID 2344353, 10364222, 11133996, 12947102].
NT5C2 controls production of 2'-deoxyguanosine 5'-monophosphate; 2'-deoxyguanosine [PMID 2157703, 2848805, 10681516, 10766785, 10899995, 11083867 and 2 more].
NUDT16 controls production of IMP.
NUDT2 controls production of 5'-xanthylic acid, ATP, P(1),P(4)-bis(5'-guanosyl) tetraphosphate, XTP; adenosine 5'-monophosphate [PMID 7767787, 9479504].
NUDT5 controls production of D-Ribose 5-phosphate [PMID 27257257]; adenosine 5'-monophosphate [PMID 10567213, 10722730, 12717453].
PAICS controls production of 5-amino-1-(5-phospho-D-ribosyl)imidazole-4-carboxylic acid, 5-amino-1-(5-phospho-beta-D-ribosyl)imidazole, L-aspartic acid, SAICAR.
PAPSS2 controls production of 3'-phospho-5'-adenylyl sulfate, 5'-adenylyl sulfate.
Each of PDE10A, PDE11A, PDE1B, PDE1C, PDE3A, PDE4A, PDE4B, PDE4D, PDE7B, PDE8B controls production of adenosine 5'-monophosphate [PMID 8884271, 9210593, 9419816, 10725373, 10872825, 10906126 and 13 more]; guanosine 5'-monophosphate.
Each of PDE1A, PDE2A, PDE3B, PDE4C, PDE5A, PDE6A, PDE6B, PDE6C, PDE6D, PDE6G, PDE6H, PDE7A, PDE8A, PDE9A controls production of adenosine 5'-monophosphate, guanosine 5'-monophosphate.
PFAS controls production of 5'-Phospho-ribosyl-N-formyl-glycinamidine, L-glutamic acid, L-glutamine, N(2)-formyl-N(1)-(5-phospho-D-ribosyl)glycinamide.
PGM1 controls production of D-Ribose 5-phosphate, alpha-D-ribose 1-phosphate.
PGM2 controls production of D-Ribose 5-phosphate [PMID 17804405]; alpha-D-ribose 1-phosphate.
PNP controls production of 2-Deoxy-D-ribose 1-phosphate, Xanthine, alpha-D-ribose 1-phosphate; guanine [PMID 114517, 2104852, 3029074, 6087295, 6771276, 9305963 and 1 more]; 2'-deoxyguanosine, adenine, adenosine, guanosine, xanthosine [PMID 6087295, 9305963]; hypoxanthine [PMID 114517, 2104852, 3029074, 6087295, 6771276, 9305963 and 2 more]; inosine [PMID 6087295, 9305963, 14706628].
Each of POLA1, POLA2, POLD1, POLD2, POLD3, POLD4, POLE, POLE2, POLE3, POLE4, POLG, POLG2, PRIM1, PRIM2, REV3L controls production of dGTP.
PRUNE1 controls production of guanosine 3',5'-bis(diphosphate), guanosine 3'-diphosphate 5'-triphosphate.
RRM1 controls production of Reduced thioredoxin, dADP, dGDP; thioredoxin disulfide [PMID 14729598].
TYMP controls production of 2-Deoxy-D-ribose 1-phosphate [PMID 11103787]; 2'-deoxyguanosine, guanine.
URAD controls production of (S)-(+)-allantoin, 5-hydroxy-2-oxo-4-ureido-2,5-dihydro-1H-imidazole-5-carboxylic acid.
XDH controls production of Xanthine, hypoxanthine; hydrogen peroxide [PMID 6094556, 8670112, 12637268, 17301077, 18538891, 18538892 and 1 more]; 7,9-dihydro-1H-purine-2,6,8(3H)-trione [PMID 6094556, 8670112, 9091892, 12637268, 17301077, 19158351 and 2 more].
H2O reacts with ATP, GDP, GTP.
L-Tetrahydro-folic acid reacts with 5-formamido-1-(5-phospho-D-ribosyl)imidazole-4-carboxamide, N(2)-formyl-N(1)-(5-phospho-D-ribosyl)glycinamide.
Each of Reduced thioredoxin, GTP, ITP, 2'-deoxyguanosine 5'-monophosphate reacts with ADP.
Xanthine reacts with 5-O-phosphono-alpha-D-ribofuranosyl diphosphate, alpha-D-ribose 1-phosphate, hydrogen peroxide.
5'-Phospho-ribosyl-N-formyl-glycinamidine reacts with ADP, L-glutamic acid, phosphoric acid.
2-Deoxy-D-ribose 1-phosphate reacts with guanine.
5-amino-1-(5-phospho-beta-D-ribosyl)imidazole reacts with ADP, carbon dioxide, phosphoric acid.
(-)-ureidoglycolic acid reacts with urea.
ATP reacts with GDP.
glycine reacts with 5-phospho-beta-D-ribosylamine.
10-formyltetrahydrofolic acid reacts with AICA ribonucleotide, N(1)-(5-phospho-D-ribosyl)glycinamide.
5'-xanthylic acid reacts with L-glutamine, ammonia, diphosphoric acid.
(S)-(+)-allantoin reacts with carbon dioxide.
L-glutamic acid reacts with ADP, adenosine 5'-monophosphate, diphosphoric acid, guanosine 5'-monophosphate, phosphoric acid.
adenosine 5'-monophosphate reacts with ADP, diphosphoric acid, guanosine 5'-monophosphate.
ammonia reacts with 2'-deoxyinosine, inosine.
dADP reacts with phosphoenolpyruvic acid, thioredoxin disulfide.
guanine reacts with 5-O-phosphono-alpha-D-ribofuranosyl diphosphate, alpha-D-ribose 1-phosphate.
hydrogen peroxide reacts with 7,9-dihydro-1H-purine-2,6,8(3H)-trione [PMID 1643670, 8343533, 10600166, 16087479, 16756494, 18600557].
dATP reacts with ADP, pyruvic acid.
alpha-D-ribose 1-phosphate reacts with adenine, hypoxanthine.
Each of adenosine, guanosine, 2'-deoxyguanosine, 2'-deoxyadenosine, inosine, guanosine 3',5'-bis(diphosphate), IDP, xanthosine, SAICAR, N(1)-(5-phospho-D-ribosyl)glycinamide reacts with phosphoric acid.
dGTP reacts with ADP [PMID 7050910, 9099850].
ADP reacts with GDP, N(1)-(5-phospho-D-ribosyl)glycinamide, SAICAR, dITP.
L-aspartic acid reacts with 5-amino-1-(5-phospho-D-ribosyl)imidazole-4-carboxylic acid.
5-O-phosphono-alpha-D-ribofuranosyl diphosphate reacts with 5-aminoimidazole-4-carboxamide, hypoxanthine.
Each of IMP, guanosine 5'-monophosphate, AICA ribonucleotide reacts with diphosphoric acid.
fumaric acid reacts with AICA ribonucleotide.
L-glutamine reacts with N(2)-formyl-N(1)-(5-phospho-D-ribosyl)glycinamide.
thioredoxin disulfide reacts with dGDP.